MNXR164165: reaction in the MetaNetX namespace

Reaction: ethanol + a reduced flavin + O2 = an oxidized flavin + 1,1-ethanediol + H2O
Not balanced or not checked.
EC numbers: 1.14.14

The same reaction in each source database:
- MetaCyc RXN-19034: ethanol + dioxygen + a reduced [NADPH-hemoprotein reductase] => 1,1-ethanediol + H2O + an oxidized [NADPH-hemoprotein reductase]
